Reaction: 2,4,6-trinitrotoluene + 2 H(+) + 2 NADPH = 4-hydroxylamino-2,6-dinitrotoluene + 2 NADP(+) + H2O
Mass and charge balanced.

The same reaction in each source database:
- KEGG: Trinitrotoluene + 2 NADPH + 2 H+ <=> 4-Hydroxylamino-2,6-dinitrotoluene + 2 NADP+ + H2O
- MetaCyc: 4-hydroxylamino-2,6-dinitrotoluene + H2O + 2 NADP+ <= 2,4,6-trinitrotoluene + 2 NADPH + 2 H+
- Rhea: 2,4,6-trinitrotoluene + 2 NADPH + 2 H(+) = 4-hydroxylamino-2,6-dinitrotoluene + 2 NADP(+) + H2O
- ModelSEED: 2 NADPH + 2 H+ + Trinitrotoluene = H2O + 2 NADP + 4-Hydroxylamino-2,6-dinitrotoluene

Names: R08014
EC numbers: 1.-.-.-; 1.7.1
Source identifiers: KEGG R08014, MetaCyc RXN1G01-60, Rhea 80103, ModelSEED rxn07804
MetaNetX MNXR111597
